Pathway figure: Known components of the IFN signalling pathway and explanation of observed results
Paper: Combined genome-wide expression profiling and targeted RNA interference in primary mouse macrophages reveals perturbation of transcriptional networks associated with interferon signalling. Paul Lacaze, et al. BMC Genomics. 2009;10:372-372. PMC2741489, F5
Text mining of the figure suggests these Homo sapiens genes: ISX, PRD, CA1

Caption: Model of known components of the IFN signalling pathway and explanation of observed results. Transfection of siRNA using Lipofectamine2000 in mouse BMDMs inductes a type I IFN response. This probably occurrs through the activation of pattern recognition receptors (PRRs) by dsRNA and/or liposome complexes. Downstream of PRR activation interferon regulatory factor 3 (Irf3) is phospohorylated and translocates to the nucleus where it which binds to the IFNβ promotor to induce expression of the IFNβ transcript (Ifnb1). It has been proposed that interferon regulatory factor 5 (Irf5) contributes in a similar manner to induce type I IFN during the antiviral response, and components of the NF-kB pathway are also known to contribute at this level. Once induced, the IFNβ acts in an autocrine manner to activate JAK-STAT signalling and subsequent formation of the interferon-stimulated gene factor 3 (ISGF3), a transcription factor complex composed of Stat1, Stat2 and Irf9 proteins. ISGF3 is responsible for driving the expression of type I interferon-stimulated genes via the ISRE (interferon stimulate response element) found within the promoter sequence of many ISGs affected in this study. Our data suggest that siRNAs targeted to the Ifnb1, Irf3, Irf5, Stat1, Stat2 and Nfkb2 transcripts all disrupt the type I IFN response at a similar level, and therefore alter the downstream expression of several hundred IFN-inducible genes in a similar way. Our data also suggest that type I IFN signalling strongly down-regulates cell cycle genes and influences the activity of the NF-κB signalling and many of the genes associated with a type II IFNγ response. Subsequent activation by IFNγ influences the expression of a different but significantly overlapping set of genes and the magnitude of this response is clearly influenced by the prior activation of the cells by type I signalling.
